Organism: Homo sapiens
Source: OmniPath curated transcription factor targets

Targets, with the resources that list them (1):
- IL6 (interleukin 6): CollecTRI, TRRUST; PMID 19379743

Transcription factor: ZMYND11 (zinc finger MYND-type containing 11)
